S-adenosyl-L-methionine biosynthesis in Shewanella baltica (strain OS155 / ATCC BAA-1091)

Class: Amino-acid biosynthesis

Sub-pathway: S-adenosyl-L-methionine from L-methionine
Step 1 of 1: S-adenosylmethionine synthase, gene metK (Sbal_0826), UniProt A3D0T8, EC 2.5.1.6
  L-methionine + ATP + H2O = S-adenosyl-L-methionine + phosphate + diphosphate [RHEA:21080]
  Cofactors: Mg(2+), K(+)
  Location: Cytoplasm
  Evidence for the pathway: by sequence model
